# CEBPB (CCAAT enhancer binding protein beta) (part 2 of 2)

Organism: Homo sapiens
Source: OmniPath curated transcription factor targets

Targets, with the resources that list them, continued:
- ITGB1BP1: ENCODE-distal
- ITGB7: ENCODE-distal
- ITIH2: ENCODE-distal
- ITPR1: DoRothEA, ENCODE-distal, ReMap
- ITPRID2: ENCODE-distal
- IVL: ENCODE-distal
- JCHAIN: ENCODE-distal
- KCNH2: ENCODE-distal
- KCTD20: ENCODE-distal
- KDM5B: ENCODE-distal
- KHDC4 (KH domain containing 4, pre-mRNA splicing factor): ENCODE-distal
- KIAA0930: ENCODE-distal
- KLF1 (KLF transcription factor 1): ENCODE-distal
- KLHL12 (kelch like family member 12): ENCODE-proximal
- KLHL30: ENCODE-proximal
- KNL1 (kinetochore scaffold 1): ENCODE-proximal
- KPNB1: ENCODE-distal
- LAPTM5: ENCODE-distal
- LATS1: ENCODE-distal
- LCMT1: ENCODE-proximal
- LDLR: CollecTRI, DoRothEA, ExTRI, HTRI, HTRIdb, NTNU.Curated; PMID 12235180, 12947119, 16563127, 19804198
- LGALS7B: ENCODE-distal
- LGR5: ENCODE-distal
- LIN37: ENCODE-proximal
- LIPC: ENCODE-distal
- LMO2: ENCODE-distal
- LPP (LIM domain containing preferred translocation partner in lipoma): DoRothEA, ENCODE-distal, ReMap
- LRIF1: ENCODE-proximal
- LRPPRC (leucine rich pentatricopeptide repeat containing): ENCODE-distal
- LRRC32: ENCODE-distal
- LRRC61: ENCODE-distal
- LRRK2: ENCODE-distal
- LTBR: ENCODE-proximal
- LUZP4: ENCODE-distal
- LY86 (lymphocyte antigen 86): ENCODE-distal
- LYRM1: ENCODE-proximal
- LYZ: ENCODE-distal
- LZTFL1: ENCODE-proximal
- MAD1L1: CollecTRI, DoRothEA, ExTRI, ReMap, TRRUST; PMID 18203738, 21345218
- MAGEA12 (MAGE family member A12): ENCODE-distal
- MAGEA2B: ENCODE-distal
- MAGEA3 (MAGE family member A3): ENCODE-distal
- MAGEA9B: ENCODE-distal
- MAGEB1: ENCODE-distal
- MAGEB2: ENCODE-distal
- MAGEC1: ENCODE-distal
- MAGEC2: ENCODE-distal
- MAN1C1: ENCODE-distal
- MAP1LC3B: CollecTRI, ENCODE-proximal, ExTRI; PMID 22905241
- MATCAP1: ENCODE-proximal
- MBD4: ENCODE-proximal
- MBNL3 (muscleblind like splicing regulator 3): ENCODE-distal
- MDH1: ENCODE-proximal
- MDM4: ENCODE-proximal
- MDP1: ENCODE-proximal
- ME3: DoRothEA, ENCODE-distal, ReMap
- MED15: ENCODE-distal
- MEIOB: ENCODE-distal
- MEIS1: ENCODE-proximal
- METTL8: ENCODE-distal
- MGST2: ENCODE-distal
- MIDEAS: DoRothEA, ENCODE-proximal, HOCOMOCO, JASPAR, ReMap
- MLH1: ENCODE-distal
- MLLT11: ENCODE-proximal
- MMP1: CollecTRI, DoRothEA, ExTRI, KEGG, TRRUST; PMID 19723873
- MMP13: CollecTRI, DoRothEA, ExTRI, HTRI, HTRIdb, KEGG, NTNU.Curated; PMID 19248099, 22095691, 9115242
- MMP19: ENCODE-proximal
- MOGAT3: ENCODE-distal
- MON1A: ENCODE-proximal
- MORN2: ENCODE-distal
- MPHOSPH6: ENCODE-distal
- MRGPRF (MAS related GPR family member F): ENCODE-distal
- MRPS15: ENCODE-proximal
- MRPS30: ENCODE-proximal
- MS4A1: ENCODE-distal
- MSH2: ENCODE-distal
- MT-CO2 (mitochondrially encoded cytochrome c oxidase II): DoRothEA, HTRIdb, KEGG; PMID 18367585
- MTF2: ENCODE-distal
- MTPAP: ENCODE-distal
- MTRNR2L4: ENCODE-distal
- MUC5AC: KEGG
- MUC5B (mucin 5B, oligomeric mucus/gel-forming): KEGG
- MYEOV: ENCODE-distal
- MYO16: ENCODE-distal
- MYO1G: ENCODE-distal
- MYO7A: ENCODE-distal
- MYOZ3: ENCODE-distal
- MZT1 (mitotic spindle organizing protein 1): ENCODE-distal
- NAA25: KEGG
- NAPSA: ENCODE-distal, KEGG
- NARS1: ENCODE-proximal
- NCKAP1: ENCODE-distal, KEGG
- NCKAP1L: ENCODE-distal
- NCOA5: ENCODE-proximal
- NDC1: ENCODE-distal
- NDRG1: ENCODE-proximal
- NDRG2: ENCODE-distal
- NDUFS4: ENCODE-proximal
- NDUFS7: ENCODE-proximal
- NDUFV2: ENCODE-distal
- NEK3: ENCODE-distal
- NEK6: ENCODE-distal
- NFE2: ENCODE-distal
- NFE2L2: ENCODE-proximal
- NFIL3: ENCODE-proximal
- NFKBIA (NFKB inhibitor alpha): CollecTRI, ENCODE-proximal, GEREDB; PMID 19733238
- NFX1: ENCODE-proximal
- NISCH: ENCODE-proximal
- NKD1: ENCODE-distal
- NMU (neuromedin U): ENCODE-distal
- NOL11: ENCODE-proximal
- NOP53: ENCODE-distal
- NOSTRIN: ENCODE-distal
- NOTCH3: ENCODE-distal
- NOTUM (notum, palmitoleoyl-protein carboxylesterase): ENCODE-distal
- NPAS1: ENCODE-distal
- NR0B2: ENCODE-distal
- NSMAF: ENCODE-distal
- NUP133: ENCODE-distal
- NUP214: ENCODE-distal
- NUP35: ENCODE-proximal
- NUP98: ENCODE-proximal
- ODAD2: ENCODE-distal
- OFD1: ENCODE-distal
- OPTN: ENCODE-distal
- ORC1: ENCODE-proximal
- ORMDL3: ENCODE-distal
- OSBPL10 (oxysterol binding protein like 10): DoRothEA, ENCODE-distal, ReMap
- OSGEPL1: KEGG
- OXTR: CollecTRI, DoRothEA, ExTRI, TRRUST; PMID 16569740, 21734268, 7816817
- P2RY8: ENCODE-distal
- P3H2: DoRothEA, ENCODE-distal, ReMap
- PAFAH2: ENCODE-proximal
- PALS2: ENCODE-distal
- PARD6A: ENCODE-proximal
- PARD6B: ENCODE-proximal
- PASD1: ENCODE-distal
- PCDHB5: ENCODE-distal
- PCF11 (PCF11 cleavage and polyadenylation factor subunit): ENCODE-proximal
- PCK2 (phosphoenolpyruvate carboxykinase 2, mitochondrial): CollecTRI, DoRothEA, ENCODE-proximal, SIGNOR, TRRUST; PMID 8093246
- PCMT1: ENCODE-distal
- PCNA: ENCODE-proximal
- PCNX4: ENCODE-proximal
- PCSK6: ENCODE-distal
- PCYT1B: ENCODE-distal
- PDAP1: ENCODE-proximal
- PDGFRB: ENCODE-distal
- PDIK1L: ENCODE-distal
- PECR (peroxisomal trans-2-enoyl-CoA reductase): ENCODE-distal
- PGAP2: ENCODE-proximal
- PGC: ENCODE-proximal
- PGK1: ENCODE-distal
- PICALM: ENCODE-distal
- PIGZ (phosphatidylinositol glycan anchor biosynthesis class Z (Gwada blood group)): ENCODE-distal
- PIK3R5: ENCODE-distal
- PIM1: ENCODE-distal
- PIP4P1: ENCODE-proximal
- PKLR: ENCODE-distal
- PLAC1 (placenta associated 1): CollecTRI, DoRothEA, ExTRI, GEREDB, TRRUST; PMID 19652226
- PLCD1: ENCODE-distal
- PLCG2: ENCODE-distal
- PLEK (pleckstrin): ENCODE-distal
- PLEKHH3: ENCODE-proximal
- PLXNB1: ENCODE-proximal
- PLXND1 (plexin D1): ENCODE-distal
- PMAIP1: ENCODE-distal
- PNN: ENCODE-proximal
- POC1A (POC1 centriolar protein A): ENCODE-proximal
- POLR2B: ENCODE-distal
- POLR3E: ENCODE-proximal
- POSTN: ENCODE-distal
- PPARG: CollecTRI, DoRothEA, ExTRI, KEGG, NTNU.Curated, ReMap, RegNetwork, SIGNOR, TRED; PMID 10862621, 12524424, 15110775, 15158467, 16054042, 16431920, 17242167, 18694725 and 6 more
- PPIP5K2: ENCODE-distal
- PPP2CA: ENCODE-distal
- PPP2R5C: ENCODE-distal
- PRDM1: CollecTRI, DoRothEA, TRRUST; PMID 19717648
- PREPL: ENCODE-proximal
- PRKACA: CollecTRI, ENCODE-distal, ExTRI; PMID 15299028
- PRKCB: ENCODE-distal
- PRL: CollecTRI, DoRothEA, ExTRI, RegNetwork, TRED, TRRUST; PMID 10455153, 10649437, 15479564, 16227626, 24248464
- PRMT1: ENCODE-distal
- PRMT5: ENCODE-proximal
- PRPF38A (pre-mRNA processing factor 38A): ENCODE-proximal
- PRR15L: ENCODE-distal
- PRRC1: ENCODE-distal
- PRSS50: CollecTRI, DoRothEA, ExTRI, GEREDB, TRRUST; PMID 18462069
- PSMB3: ENCODE-proximal
- PSMB5: ENCODE-proximal
- PSME1: ENCODE-distal
- PSME4: ENCODE-distal
- PTGS1: CollecTRI, DoRothEA, ENCODE-distal, ExTRI, RegNetwork, TRED; PMID 24352469
- PTGS2: CollecTRI, DoRothEA, DoRothEA-A, ExTRI, HTRI, HTRIdb, JASPAR, KEGG, NTNU.Curated, RegNetwork, TFactS, TRED, TRRUST; PMID 10631313, 10652293, 10724331, 10841183, 10956548, 11095928, 11259631, 11278846 and 25 more
- PTP4A1: DoRothEA, ENCODE-proximal, ReMap
- PTPN12: DoRothEA, ENCODE-proximal, ReMap
- PTPN13: CollecTRI, DoRothEA, ExTRI, GEREDB, TRRUST; PMID 11696979
- PTPN4: ENCODE-distal
- PTPN7: ENCODE-distal
- PTPRC: ENCODE-distal
- PTPRS: ENCODE-distal
- PUS10: ENCODE-distal, ENCODE-proximal
- PUSL1: ENCODE-proximal
- PYCR1: ENCODE-proximal
- QKI: ENCODE-distal
- QSOX1: ENCODE-distal
- RAB17: ENCODE-distal
- RAB37: ENCODE-proximal
- RAB3IL1 (RAB3A interacting protein like 1): ENCODE-distal
- RAB42: ENCODE-distal
- RAD23B: ENCODE-proximal
- RAPGEF3: ENCODE-distal
- RASA4: ENCODE-distal
- RASGRP1: ENCODE-distal
- RBM39: ENCODE-proximal
- RBM45: ENCODE-proximal
- RBP4: CollecTRI, ENCODE-proximal, ExTRI; PMID 8972179
- RBPJ (recombination signal binding protein for immunoglobulin kappa J region): CollecTRI, DoRothEA, ENCODE-distal, ExTRI, ReMap; PMID 10677215
- RECQL5: ENCODE-distal
- REDIC1: ENCODE-distal
- RFFL: ENCODE-proximal
- RFPL4B: ENCODE-distal
- RGS1: ENCODE-distal
- RGS13: ENCODE-distal
- RHAG: ENCODE-distal
- RHBG: ENCODE-distal
- RHD: CollecTRI, ENCODE-distal, ExTRI; PMID 10674395, 15004428
- RHOXF2: ENCODE-distal
- RHOXF2B: ENCODE-distal
- RIPOR3 (RIPOR family member 3): ENCODE-distal
- RNASE1 (ribonuclease A family member 1, pancreatic): ENCODE-distal
- RNASE4: ENCODE-distal, ENCODE-proximal
- RNASET2: ENCODE-distal
- RNF149: ENCODE-proximal
- RO60: ENCODE-distal
- RPIA (ribose 5-phosphate isomerase A): ENCODE-proximal
- RPL12: ENCODE-distal
- RPL13A: ENCODE-proximal
- RPL32: ENCODE-distal
- RPL9P8: ENCODE-distal
- RPS3A (ribosomal protein S3A): ENCODE-proximal
- RRAGD: ENCODE-distal
- RRBP1 (ribosome binding protein 1): ENCODE-proximal
- RSRP1: ENCODE-proximal
- S100A14 (S100 calcium binding protein A14): KEGG
- S100A7A: KEGG
- S100A9: ARACNe-GTEx, CollecTRI, DoRothEA, DoRothEA-A, HTRI, HTRIdb, KEGG, SIGNOR, TRRUST; PMID 9706399
- S100PBP: ENCODE-proximal
- SAA1: CollecTRI, DoRothEA, ExTRI, RegNetwork, TFactS, TRED, TRRUST; PMID 12410800, 19755416, 8196668
- SAA2: CollecTRI, DoRothEA, ExTRI, RegNetwork, TRED, TRRUST; PMID 15812237, 8244997, 9570146
- SACM1L: ENCODE-proximal
- SAMSN1: ENCODE-distal
- SARS1: ENCODE-proximal
- SBNO1: ENCODE-distal
- SCAND3: ENCODE-distal
- SCLT1 (sodium channel and clathrin linker 1): ENCODE-proximal
- SCN8A: ENCODE-distal
- SDE2: ENCODE-distal
- SDR42E1: ENCODE-distal
- SEC16A: ENCODE-distal
- SEC23A: ENCODE-proximal
- SELL: ENCODE-distal
- SEPTIN2: ENCODE-proximal
- SERPINA1: ENCODE-distal
- SERPINA10: ENCODE-distal
- SERPINB10: ENCODE-distal
- SERPIND1: ENCODE-distal, ENCODE-proximal
- SESN2: ENCODE-proximal
- SETD3: ENCODE-proximal
- SFRP1: ENCODE-distal
- SFTPD (surfactant protein D): CollecTRI, DoRothEA, DoRothEA-A, ExTRI, RegNetwork, SIGNOR, TRED, TRRUST; PMID 11596110, 11912209
- SGIP1: DoRothEA, ENCODE-distal, ReMap
- SHF (Src homology 2 domain containing F): ENCODE-proximal
- SIRAL2: ENCODE-distal
- SLC10A1: CollecTRI, DoRothEA, TFactS, TRRUST; PMID 11031103, 14701722
- SLC13A3 (solute carrier family 13 member 3): ENCODE-distal
- SLC18A2: ENCODE-distal
- SLC19A1: CollecTRI, DoRothEA, DoRothEA-A, ExTRI, GEREDB, HTRI, HTRIdb, SIGNOR, TRRUST; PMID 15652157
- SLC25A21: ENCODE-distal
- SLC25A25: ENCODE-proximal
- SLC27A2: ENCODE-distal
- SLC2A4RG: ENCODE-proximal
- SLC35D1: ENCODE-proximal
- SLC36A4: ENCODE-proximal
- SLC39A5: ENCODE-distal
- SLC40A1: ENCODE-distal
- SLC41A2: ENCODE-distal
- SLC45A4: ENCODE-proximal
- SLC4A1: ENCODE-distal
- SLC4A8: ENCODE-distal
- SLC5A8: CollecTRI, DoRothEA, ExTRI, GEREDB, SIGNOR, TRRUST; PMID 20082847
- SLC7A11: ENCODE-proximal
- SLC9A7: ENCODE-distal
- SMAD6 (SMAD family member 6): ENCODE-proximal
- SMIM14: ENCODE-distal, ENCODE-proximal
- SMYD3: DoRothEA, ENCODE-distal, ReMap
- SOAT2: ENCODE-distal
- SP5: ENCODE-distal
- SPDL1: ENCODE-distal
- SPI1 (Spi-1 proto-oncogene): CollecTRI, ENCODE-distal, ExTRI, NTNU.Curated; PMID 16352814
- SPRY4: ENCODE-proximal
- SREBF1: CollecTRI, SIGNOR; PMID 22355693
- SRRM1: ENCODE-distal
- SSUH2: ENCODE-distal
- STAG2: ENCODE-distal
- STAR (steroidogenic acute regulatory protein): CollecTRI, DoRothEA, DoRothEA-A, ENCODE-distal, ExTRI, HTRI, HTRIdb, IntAct, NTNU.Curated, SIGNOR, TRRUST; PMID 10319323, 10364248, 10473624, 11111087, 15059951, 18583320, 19150388
- STAT5A (signal transducer and activator of transcription 5A): ENCODE-distal
- STAT5B: CollecTRI, ENCODE-distal, ExTRI; PMID 21542777
- SUB1: ENCODE-distal
- SUGP2: ENCODE-proximal
- SULT1A1 (sulfotransferase family 1A member 1): ENCODE-distal
- SULT1A2: ENCODE-distal
- SULT2A1: ENCODE-distal
- TAF9: ENCODE-distal
- TAL1: ENCODE-distal
- TBC1D8: ENCODE-distal
- TCF12: DoRothEA, ENCODE-distal, ReMap
- TDRG1: ENCODE-proximal
- TERF2: ENCODE-distal
- TESC: ENCODE-distal
- TEX15: ENCODE-distal
- TF: DoRothEA, ENCODE-proximal, RegNetwork, TRED
- TFF3: CollecTRI, DoRothEA, TRRUST; PMID 12297725
- TFPI: ENCODE-distal
- THBS1: ENCODE-distal
- TIGD2: ENCODE-proximal
- TIMM13: ENCODE-proximal
- TIMM44: ENCODE-proximal
- TKFC (triokinase and FMN cyclase): ENCODE-distal
- TKTL1: ENCODE-distal
- TLR1: ENCODE-distal
- TLR10: ENCODE-distal
- TLR6: ENCODE-distal
- TLR7: ENCODE-distal
- TM4SF5: ENCODE-distal
- TMEM116: ENCODE-distal
- TMEM126B: ENCODE-distal
- TMEM156: ENCODE-distal
- TMEM255B: ENCODE-distal
- TMEM37: ENCODE-distal
- TMEM9: ENCODE-proximal
- TNF: CollecTRI, CytReg, DoRothEA, ExTRI, KEGG, RegNetwork, TRED, TRRUST; PMID 10629048, 10748079, 10754326, 10775602, 10838190, 10887174, 12184911, 14514692 and 17 more
- TNFAIP6: CollecTRI, DoRothEA, DoRothEA-A, ExTRI, HTRI, HTRIdb, RegNetwork, SIGNOR, TRED, TRRUST; PMID 7876106, 7935377
- TNFRSF13B: ENCODE-distal
- TNFRSF13C: ENCODE-distal
- TNFRSF1A: ARACNe-GTEx, CollecTRI, DoRothEA, ExTRI, HTRI, HTRIdb, NTNU.Curated; PMID 19523687
- TNFRSF9: ENCODE-distal
- TNFSF11: CollecTRI, CytReg, DoRothEA, ExTRI, HTRI, HTRIdb, JASPAR; PMID 20225273, 25811130
- TNFSF14: ENCODE-distal
- TNNI3: ENCODE-distal
- TOP1: CollecTRI, DoRothEA, ENCODE-proximal, ExTRI, RegNetwork, TRED, TRRUST; PMID 8524227
- TP53BP2 (tumor protein p53 binding protein 2): ENCODE-distal
- TPD52L2: ENCODE-proximal
- TPM1: ENCODE-distal
- TRAPPC6A: ENCODE-proximal
- TRIB1: ENCODE-proximal
- TRIB3: CollecTRI, ENCODE-proximal, ExTRI, NTNU.Curated; PMID 16949670, 19164449, 21203563
- TRIM50: ENCODE-distal
- TTC39B: ENCODE-distal
- TTR: ENCODE-distal
- TUBGCP2: KEGG
- TXNDC11: ENCODE-proximal
- UBAC1: ENCODE-distal
- UBAP2L: ENCODE-distal
- UBASH3A: ENCODE-distal
- UBB: ENCODE-proximal
- UBE2F: ENCODE-proximal
- UBQLN1: ENCODE-proximal
- UBR4: ENCODE-distal, ENCODE-proximal
- UBXN11: ENCODE-distal
- USP15: ENCODE-distal
- USP20 (ubiquitin specific peptidase 20): ENCODE-distal
- USP36: ENCODE-proximal
- USP9X: ENCODE-distal
- VAT1L: ENCODE-distal
- VCX3B: ENCODE-distal
- VIM: ENCODE-distal
- VIP: PAZAR; PMID 7713908
- VWDE: ENCODE-distal
- WBP2: ENCODE-proximal
- WDPCP: ENCODE-proximal
- WFDC2: ENCODE-distal
- XBP1: CollecTRI, DoRothEA, ExTRI, HOCOMOCO, TRRUST; PMID 19490910, 19717648
- XRCC5: ENCODE-proximal
- XRN2: ENCODE-proximal
- YY1AP1: ENCODE-distal
- ZBTB35: ENCODE-distal
- ZC3H12C: ENCODE-proximal
- ZCCHC3: ENCODE-proximal
- ZFAND1: ENCODE-distal
- ZIM2: ENCODE-distal
- ZKSCAN2: ENCODE-distal
- ZNF175: ENCODE-distal
- ZNF280A: ENCODE-proximal
- ZNF280D: ENCODE-distal
- ZNF460: ENCODE-distal
- ZNF587: ENCODE-distal
- ZNF595: ENCODE-proximal
- ZNF69: ENCODE-distal
- ZNF718: ENCODE-proximal
- ZNF805: ENCODE-distal
- ZNHIT2: ENCODE-proximal
- ZSWIM1: ENCODE-distal
